Class: protein

Ligands:
- Endogenous: thrombospondin 1 [THBS1] (binding; human)
- compound 3c [PMID: 30360354] (antagonist; pIC50 5.6; rat; PMID 22712585)
- peptide 1 [PMID: 31774287] (antagonist; pKd 7.1; rat; PMID 31774287)
- peptide 5A (antagonist; human; PMID 26994575)

Target: CD36 molecule (CD36 blood group)
Family: CD molecules
Genes: human CD36; mouse Cd36; rat Cd36